Compound: L-Leucine
KEGG compound C00123
Also called: 2-Amino-4-methylvaleric acid; (2S)-alpha-2-Amino-4-methylvaleric acid; (2S)-alpha-Leucine

Properties:
- Formula: C6H13NO2
- Exact mass: 131.0946
- Mol weight: 131.17

Reactions:
- L-Leucine + H2O + NAD+ <=> 4-Methyl-2-oxopentanoate + Ammonia + NADH + H+ (R01088, EC 1.4.1.9)
- Acetyl-CoA + L-Leucine <=> CoA + N-Acetyl-L-leucine (R01089, EC 2.3.1.66)
- L-Leucine + 2-Oxoglutarate <=> 4-Methyl-2-oxopentanoate + L-Glutamate (R01090, EC 2.6.1.42, 2.6.1.6)
- L-Leucine <=> (3R)-beta-Leucine (R01091, EC 5.4.3.7)
- N(alpha)-Benzyloxycarbonyl-L-leucine + H2O <=> Benzyl alcohol + CO2 + L-Leucine (R02552, EC 3.5.1.64)
- ATP + L-Leucine + tRNA(Leu) <=> AMP + Diphosphate + L-Leucyl-tRNA (R03657, EC 6.1.1.4)
- L-Leucine <=> 3-Methylbutanoic acid (R08411)
- L-Leucine + 2 Oxygen + 2 NADPH + 2 H+ <=> 3-Methylbutyraldehyde oxime + 3 H2O + 2 NADP+ + CO2 (R08664, EC 1.14.13.-)
- ATP + 3-{[(2E)-4-Amino-4-oxobut-2-enoyl]amino}-L-alanine + L-Leucine <=> ADP + Orthophosphate + Dapdiamide C (R10944, EC 6.3.2.47)

Pathways:
- Valine, leucine and isoleucine degradation (map00280)
- Valine, leucine and isoleucine biosynthesis (map00290)
- Aminoacyl-tRNA biosynthesis (map00970)
- Biosynthesis of plant secondary metabolites (map01060)
- Biosynthesis of alkaloids derived from histidine and purine (map01065)
- Metabolic pathways (map01100)
- Biosynthesis of secondary metabolites (map01110)
- 2-Oxocarboxylic acid metabolism (map01210)
- Biosynthesis of amino acids (map01230)
- ABC transporters (map02010)
- mTOR signaling pathway (map04150)
- Protein digestion and absorption (map04974)
- Mineral absorption (map04978)
- Shigellosis (map05131)
- Central carbon metabolism in cancer (map05230)

Modules:
- Leucine degradation, leucine => acetoacetate + acetyl-CoA (M00036)

Networks:
- Valine, leucine and isoleucine degradation (nt06024)

Classification:
- Compounds with biological roles > Peptides > Amino acids > Common amino acids

Comment:
- Same as: D00030

Cross-references:
- CAS: 61-90-5
- PubChem: 3423
- KNApSAcK: C00001377
- PDB-CCD: LEU[PDBj]
- NIKKAJI: J1.167C
